Caption: Diagram of proposed mechanisms (B, direct; C, autocrine; D, paracrine) to explain how maternal signal(s) gained access to signaling pathway(s) that were ancestrally activated by the fetus (A). ESC, endometrial stromal cell; cAMP, cyclic adenosine monophosphate; P4, progesterone; PKA, protein pathway; GPCR, G-protein coupled receptor; AS, autocrine signal; PS, paracrine signal.
Paper: The evolution of menstruation: A new model for genetic assimilation. D. Emera, et al. Bioessays. ;34(1):26-35. PMC3528014, F3
Pathway figure: Diagram of proposed mechanisms (B, direct; C, autocrine; D, paracrine) to explain how maternal signal(s) gained access to signaling pathway(s) that were ancestrally activated by the fetus (A)
